ZBTB45: pathway-derived functional interactions
Reactome functional interaction network. Organism: Homo sapiens.

- ZBTB45 is acted on by [expression control] CTCF, GABPA.